(2E)-geranyl diphosphate + H2O = (1R,2R)-menth-2-en-1-ol + diphosphate
Rhea reaction RHEA:85619

Left side:
- (2E)-geranyl diphosphate [geranyl diphosphate(3−)]: CHEBI:58057; formula C10H17O7P2, charge -3; SMILES CC(C)=CCC/C(C)=C/COP(=O)([O-])OP(=O)([O-])[O-]
- H2O [water]: CHEBI:15377; formula H2O, charge 0; SMILES O
Right side:
- (1R,2R)-menth-2-en-1-ol: CHEBI:234482; formula C10H18O, charge 0; SMILES CC(C)[C@@H]1C=C[C@](C)(O)CC1
- diphosphate [diphosphate(3−)]: CHEBI:33019; formula HO7P2, charge -3; SMILES O=P([O-])([O-])OP(=O)([O-])O
Reaction SMILES (left to right): CC(C)=CCC/C(C)=C/COP(=O)([O-])OP(=O)([O-])[O-].[H]O[H]>>CC(C)[C@@H]1C=C[C@](C)(O)CC1.O=P([O-])([O-])OP(=O)([O-])O
Status: approved, chemically balanced.

Enzymes curated in Swiss-Prot (2 proteins, 1 organisms):
- Psilocybe cubensis (Psychedelic mushroom) (Stropharia cubensis): cubE, Sesquiterpene synthase cubE (A0A8H7XQ49; physiological direction left-to-right; experimental; PMID:40318115); cubD, Sesquiterpene synthase cubD (A0A8H8CFI5; physiological direction left-to-right; experimental; PMID:40318115)

Literature: PMID:40318115
